MNXR162320: MNXR76960

Reaction: CoA-20-hydroxy-cholest-4-en-3-one C5 side chain (MNXM1093098) = propanoyl-CoA (MNXM1364266) + androst-4-ene-3,17-dione (MNXM730402)
Not balanced or not checked.
Compounds:
- CoA-20-hydroxy-cholest-4-en-3-one C5 side chain (MNXM1093098; biggM:hcholc3coa)
- propanoyl-CoA (MNXM1364266; chebi:57392), C24H36N7O17P3S, charge -4, SMILES CCC(=O)SCCNC(=O)CCNC(=O)[C@H](O)C(C)(C)COP(=O)([O-])OP(=O)([O-])OC[C@H]1O[C@@H](N2C=NC3=C2N=CN=C3N)[C@H](O)[C@@H]1OP(=O)([O-])[O-]
- androst-4-ene-3,17-dione (MNXM730402; chebi:16422), C19H26O2, charge 0, SMILES C[C@]12CCC(=O)C=C1CC[C@@H]1[C@@H]2CC[C@]2(C)C(=O)CC[C@@H]12

The same reaction in each source database:
- BiGG PRCOA1 (MNXR76960): 4 H+ + Propanoyl-CoA + Androst-4-ene-3,17-dione = CoA-20-hydroxy-cholest-4-en-3-one C5 side chain
